Pathway figure: Conversion of a genetic pathway diagram into a PARADIGM model
Paper: Inference of patient-specific pathway activities from multi-dimensional cancer genomics data using PARADIGM. Charles J. Vaske, et al. Bioinformatics. 2010 Jun 15;26(12):i237-i245. PMC2881367, F3
Possible Homo sapiens genes, matched automatically to the figure's text: MDM2, TP53, STUB1

Caption: Conversion of a genetic pathway diagram into a PARADIGM model. A. Data on a single patient is integrated for a single gene using a set of four different biological entities for the gene describing the DNA copies, mRNA and protein levels, and activity of the protein. B. PARADIGM models various types of interactions across genes including transcription factors to targets (upper-left), subunits aggregating in a complex (upper-right), post-translational modification (lower-left) and sets of genes in a family performing redundant functions (lower-right). C. Toy example of a small sub-pathway involving P53, an inhibitor MDM2, and the high level process, apoptosis as represented in the model.
